Text mining of the figure suggests these Homo sapiens genes: ARAF, BRAF, MAP3K1, MAP3K3, MAP3K4, MAP3K5, MAP3K9, MAP3K10, MAP3K11, RAF1, MAP3K14, MAP3K13, TAOK2, MAP3K2, TAOK1, MAP3K21, MAP3K15, MAP3K8, MAP3K7, MAP3K12, MAP3K6, TAOK3, MAP3K20, MAP3K19, MAK, MAP2K3, MAP2K6, MAP2K7, MAP2K1, MAP2K2, MAP2K5, MAP2K4, MAPK14, MAPK3, MAPK8, MAPK11, MAPK13, MAPK12, MAPK1, MAPK9, MAPK10, TGFBI, FSD1, APEX1, FSD2, SHROOM2

Caption: MAPK-dependent regulation of antioxidant enzymes during plant stress responses. Most left pathway shows the universal order of a MAP3K/MAP2K/MAPK cascade. Solid arrows indicate induction, dashed arrows show phosphorylation, and ⊥ indicates negative regulation. Question mark means an unknown component of the pathway. ABA, abscisic acid; ANPs, Arabidopsis nucleus- and phragmoplast-localized kinases; AP2/ERF6, Apetala2/Ethylene-responsive element binding factor 6; APX, ascorbate peroxidase; CAT, catalase; CSD, Cu/Zn superoxide dismutase; DHAR, dehydroascorbate reductase; ERF104, Ethylene-responsive element binding factor 104; FSD, Fe superoxide dismutase; GR, glutathione reductase; HSFA4A, Heat shock transcription factor A4A; MAPK, mitogen-activated protein kinase; MAP2K, mitogen-activated protein kinase kinase; MAP3K, mitogen-activated protein kinase kinase kinase; MSD, Mn superoxide dismutase; RLCKs, receptor-like cytoplasmic kinases; RLKs, receptor-like kinases; ROS, reactive oxygen species; SA, salicylic acid.
Paper: Signaling Toward Reactive Oxygen Species-Scavenging Enzymes in Plants. Petr Dvořák, et al. Front Plant Sci. 2020;11:618835. PMC7882706, Figure 1
Pathway figure: MAPK-dependent regulation of antioxidant enzymes during plant stress responses
